MNXR203456: reaction in the MetaNetX namespace

Reaction: UDP + mogroside IIIX + H(+) = UDP-alpha-D-glucose + mogroside II-A1
Mass and charge balanced.
Compounds:
- UDP (MNXM1102128; chebi:58223), C9H11N2O12P2, charge -3, SMILES O=C1C=CN([C@@H]2O[C@H](COP(=O)([O-])OP(=O)([O-])[O-])[C@@H](O)[C@H]2O)C(=O)N1
- mogroside IIIX (MNXM1410708; chebi:229952), C48H82O19, charge 0, SMILES C[C@H](CC[C@@H](O[C@@H]1O[C@H](CO[C@@H]2O[C@H](CO)[C@@H](O)[C@H](O)[C@H]2O)[C@@H](O)[C@H](O)[C@H]1O)C(C)(C)O)[C@H]1CC[C@@]2(C)[C@@H]3CC=C4[C@@H](CC[C@H](O[C@@H]5O[C@H](CO)[C@@H](O)[C@H](O)[C@H]5O)C4(C)C)[C@]3(C)[C@H](O)C[C@]12C
- H(+) (MNXM1; mnx:PROTON), H, charge 1, SMILES [H+]
- UDP-alpha-D-glucose (MNXM1364019; chebi:58885), C15H22N2O17P2, charge -2, SMILES O=C1C=CN([C@@H]2O[C@H](COP(=O)([O-])OP(=O)([O-])O[C@H]3O[C@H](CO)[C@@H](O)[C@H](O)[C@H]3O)[C@@H](O)[C@H]2O)C(=O)N1
- mogroside II-A1 (MNXM747892; chebi:232043), C42H72O14, charge 0, SMILES C[C@H](CC[C@@H](O[C@@H]1O[C@H](CO[C@@H]2O[C@H](CO)[C@@H](O)[C@H](O)[C@H]2O)[C@@H](O)[C@H](O)[C@H]1O)C(C)(C)O)[C@H]1CC[C@@]2(C)[C@@H]3CC=C4[C@@H](CC[C@H](O)C4(C)C)[C@]3(C)[C@H](O)C[C@]12C

The same reaction in each source database:
- Rhea 81895: mogroside II-A1 + UDP-alpha-D-glucose = mogroside IIIX + UDP + H(+)
